Relations of Homo sapiens DDHD2 in Comparative Toxicogenomics Database, through Pathway Commons

DDHD2 is affected by N(alpha)-methyl-L-tryptophan [PMID 31054353]; Nicotine [PMID 28065790]; acrylamide [PMID 32763439]; all-trans-retinoic acid [PMID 33167477]; aristolochic acid A [PMID 33212167]; beryllium sulfate [PMID 35679967]; cadmium atom [PMID 35301059]; cobalt dichloride [PMID 19320972]; doxorubicin [PMID 29803840]; flavouring agent [PMID 28065790]; glycerol [PMID 28065790]; paracetamol [PMID 21420995]; propane-1,2-diol [PMID 28065790]; sunitinib [PMID 31533062]; valproic acid [PMID 23179753, 25979313, 29154799].